Organism: Stutzerimonas stutzeri (Pseudomonas stutzeri)

Member: 2-hydroxymuconate tautomerase, gene nahJ, UniProt Q9ZI54, EC 5.3.2.6
  (2Z,4E)-2-hydroxyhexa-2,4-dienedioate = (3E)-2-oxohex-3-enedioate [RHEA:33431]
  Function: Catalyzes the ketonization of 2-hydroxymuconate stereoselectively to yield 2-oxo-3-hexenedioate.

Pathway: salicylate degradation (aromatic compound metabolism) in Stutzerimonas stutzeri (Pseudomonas stutzeri).
